Candidate Homo sapiens genes, from OCR of the figure and alias matching: BAX, MTOR, ULK1, SIRT1, NRF1, TFAM, SOD2, PRX, MCU

Caption: Neuroprotective effect of RES in PD pathogenesis via reversal of mitochondrial impairment by (A) activation of AMPK and (B) inhibition of mTOR and ULK1 leads to autophagy/mitophagy by recruiting autophagosomes followed by inhibition of mitochondrial dependent apoptosis; (C) activation of SIRT-1-AMPK signalling pathway enhances the process of mitochondrial biogenesis by persuading PGC-1α, Nrf1/2, and TFAM; (D) reduction in aggregation of α-syn aggregation; (E) scavenging action on cellular ROS and activation of endogenous antioxidant enzymatic activities. Normal physiology of mitochondrial bioenergetics comprises the mitochondrial OXPHOS system, exist on the inner membrane, which generates ATP to fulfil the cellular energy requirements. During the OXPHOS process, leakage of electrons takes place from mitochondrial complexes I and III, and generates the O2 •− byproducts. These radicals disrupt the Ca2+ homeostasis, induces damaging effect on mtDNA and, increases oxidative stress as well as apoptosis associated with mitochondria. Antioxidant mechanisms of mitochondria involves ROS-scavenging enzyme SOD2, GPx and PRx. AMPK, adenosine monophosphate-activated protein kinase; Bak, B cell lymphoma 2 (Bcl-2) homologous antagonist killer; Bax, Bcl-2-associated X protein; cyt c, cytochrome c; GPx, glutathione peroxidase; HO-1, heme oxygenase-1; IMS, intermembrane space; MAC, mitochondrial apoptosis-induced channel; MCU, mitochondrial calcium uniporter; Mn-SOD (SOD2), manganese superoxide dismutase; MOMP, mitochondrial outer membrane permeabilization; mPTP, mitochondrial permeability transition pore; mtDNA, mitochondrial DNA; mTOR, mechanistic (or mammalian) target of rapamycin; NCLX, the mitochondrial Na/Li/Ca exchanger; Nrf1/2, nuclear respiratory factor 1 and 2; O2 •−, superoxide radical; OXPHOS, oxidative phosphorylation; PGC-1α, peroxisome proliferator-activated receptor coactivator-1α; PRx, peroxiredoxins (scavenger and antioxidant) ROS, reactive oxidative species; SIRT-1, sirtuin 1; SOD1/2, superoxide dismutase; TFAM, mitochondrial transcription factor A; ULK1, Unc-51 like kinase 1; VDAC, voltage-dependent anion-selective channel; α-syn, α-synuclein.
Paper: Resveratrol: A potential therapeutic natural polyphenol for neurodegenerative diseases associated with mitochondrial dysfunction. Ekta Yadav, et al. Front Pharmacol. 2022;13:922232. PMC9523540, F3
Pathway figure: Resveratrol: A potential therapeutic natural polyphenol for neurodegenerative diseases associated with mitochondrial dysfunction
